# ads-1, Protein ADS-1 (Caenorhabditis elegans)

Lipid-related gene in the LIPID MAPS Proteome Database (LMP007822). Gene ID 175192. UniProt O45218.

Synonyms: CELE_Y50D7A.7
EC Number: 2.5.1.26
Catalytic Activity: 1-acyl-glycerone 3-phosphate + a long-chain alcohol = an alkyl-glycerone 3-phosphate + a long-chain acid anion.
Cofactor: Name=FAD; Xref=ChEBI:CHEBI:57692; Evidence={ECO:0000250};
Function: Catalyzes the exchange of an acyl for a long-chain alkyl group and the formation of the ether bond in the biosynthesis of ether phospholipids. {ECO:0000250}.
Pathway: Glycerolipid metabolism; ether lipid biosynthesis.
Similarity: Belongs to the FAD-binding oxidoreductase/transferase type 4 family. {ECO:0000305}.
Similarity: Contains 1 FAD-binding PCMH-type domain. {ECO:0000255 PROSITE-ProRule:PRU00718}.
Subcellular Location: Peroxisome.
Subunit: Homodimer. {ECO:0000250}.
KEGG pathways: Ether lipid metabolism; Peroxisome
Reactome pathways: Plasmalogen biosynthesis
GO function: alkylglycerone-phosphate synthase activity (ISS); FAD binding (ISS); UDP-N-acetylmuramate dehydrogenase activity (IEA)
GO process: ether lipid biosynthetic process (ISS)
GO component: peroxisome (IEA)
Domains: Alkyldihydroxyacetonephosphate synthase; CO dehydrogenase flavoprotein-like, FAD-binding, subdomain 2; FAD linked oxidase, N-terminal; FAD-binding, type 2; FAD-binding, type 2, subdomain 1; FAD-linked oxidase, C-terminal; FAD-linked oxidase-like, C-terminal